A KEGG ortholog group

This ortholog is paired small multidrug resistance pump.
KEGG ortholog K18925
Symbol: ykkD

Genes in model organisms
- Bacillus subtilis subsp. subtilis 168: ykkD
